NOXA1 (NADPH oxidase activator 1)
Signalling relations curated in SPIKE. Organism: Homo sapiens.

Upstream: FOXO1 activates (+) NOXA1 by transcription regulation [Valis 2011, PMID 21245099]
Interacts with: PRKCG (IP) [PMID 16713569]; RHOU [PMID 15556869]